Phosphatidic Acid and Lipid Sensing by mTOR
Phosphatidic Acid and Lipid Sensing by mTOR. David A. Foster. Trends Endocrinol Metab. ;24(6):272-278. PMC3669661, F2

(a) PA can be generated by three major mechanisms – first by the de novo synthesis pathway that involves the acylation of G3P by GPAT and LPAAT (Blue). G3P is generated by the reduction of the glycolytic intermediate DHAP. The FAs that acylate G3P can be synthesized by FAS and then elongated and mono-desaturated in mammalian cells. However, dietary essential FAs are required in mammalian cells for the synthesis of poly-unsaturated FAs needed for the acylation of membrane phospholipids. The second pathway involves the phosphorylation of DG by DG kinases (Green). The DG required for this pathway must come from either deacylated triglyceride or PLC-generated DG derived primarily from phosphatidylinositol-4,5-trisphosphate. Thus, DG kinase can generate PA in response to growth factor induced PLC, or from stored lipids via triglyceride lipases. The third pathway involves the hydrolysis of phosphatidylcholine by PLD (Black). This pathway is not likely involved in the generation of PA for membrane biosynthesis since the PA is derived from a membrane phospholipid. The same is true for the PLC pathway that hydrolyzes phosphatidylinositol to generate DG. These pathways likely represent growth factor-dependent stimulation of PA production that occurs in the absence of membrane biosynthesis and is restricted to multicellular organisms. As indicated, PA is a substrate for the synthesis of phosphatidylinositol (PI), phsophatidylglycerol (PG) and cardiolipin (CL). DG generated by PA phosphatase (PA P’tase) is the substrate for the synthesis phosphatidylserine (PS), phosphatidylethanolamine (PE), and phosphatidylcholine (PC) (Red). (b) PA is generated from the glycolytic intermediate DHAP. Glycolysis represents the conversion of the 6-carbon glucose to two molecules of the 3-carbon pyruvate. The last step is catalyzed by pyruvate kinase (PK), which in dividing cells involves an embryonic isoform known as PKM2, which has a slower catalytic rate () that can be made even slower by tyrosine phosphorylation (). The outcome of the reduced pyruvate kinase activity coupled with increased glucose uptake is the accumulation of glycolytic intermediates (). The elevated level of glycolytic intermediates is the conversion to molecules for anabolic synthesis of biological molecules that are needed to double the mass of a dividing cell. The most understood utilization of a glycolytic intermediate is the pentose phosphate shunt, which generates ribose that can be utilized in the synthesis of nucleic acids (Blue). The pentose phosphate shunt also leads to the generation of NADPH that can be utilized in anabolic reactions – especially FA synthesis. Amino acids, most notably serine, are generated from 3-phosphoglycerate (PHG) via the conversion to phosphopyruvate by PHG dehydrogenase and then to serine by phosphoserine amino transferase (Green). Glycerol-3-phosphate, the substrate for the acyltransferases that generate PA, is generated from DHAP by reduction to G3P by G3P dehydrogenase (Red). Of interest, the enzyme that converts DHAP to glyceraldhyde-3-phosphate, triose phosphate isomerase, is suppressed by phosphoenolpyruvate ().

Automatic matches of the figure's words to Homo sapiens gene names (unchecked): LPA, ACY1, PC
Automatic matches of the figure's words to Mus musculus gene names (unchecked): Acy1, Ps, pc
